TRNA-queuosine biosynthesis in Rickettsia rickettsii (strain Iowa)

Class: tRNA modification

Member: S-adenosylmethionine:tRNA ribosyltransferase-isomerase, gene queA (RrIowa_0343), UniProt B0BWL5, EC 2.4.99.17
  7-aminomethyl-7-carbaguanosine(34) in tRNA + S-adenosyl-L-methionine = epoxyqueuosine(34) in tRNA + adenine + L-methionine + 2 H(+) [RHEA:32155]
  Location: Cytoplasm
  Evidence for the pathway: by sequence model
Member: NADPH-dependent 7-cyano-7-deazaguanine reductase, gene queF (RrIowa_0132), UniProt B0BW26, EC 1.7.1.13
  7-aminomethyl-7-carbaguanine + 2 NADP(+) = 7-cyano-7-carbaguanine + 2 NADPH + 3 H(+) [RHEA:13409]
  Location: Cytoplasm
  Evidence for the pathway: by sequence model
Member: Queuine tRNA-ribosyltransferase, gene tgt (RrIowa_1308), UniProt B0BUZ2, EC 2.4.2.29
  7-aminomethyl-7-carbaguanine + guanosine(34) in tRNA = 7-aminomethyl-7-carbaguanosine(34) in tRNA + guanine [RHEA:24104]
  Cofactors: Zn(2+)
  Function: Catalyzes the base-exchange of a guanine (G) residue with the queuine precursor 7-aminomethyl-7-deazaguanine (PreQ1) at position 34 (anticodon wobble position) in tRNAs with GU(N) anticodons (tRNA-Asp, -Asn, -His and -Tyr). Catalysis occurs through a double-displacement mechanism. The nucleophile active site attacks the C1' of nucleotide 34 to detach the guanine base from the RNA, forming a covalent enzyme-RNA intermediate. The proton acceptor active site deprotonates the incoming PreQ1, allowing a nucleophilic attack on the C1' of the ribose to form the product. After dissociation, two additional enzymatic reactions on the tRNA convert PreQ1 to queuine (Q), resulting in the hypermodified nucleoside queuosine (7-(((4,5-cis-dihydroxy-2-cyclopenten-1-yl)amino)methyl)-7-deazaguanosine).
  Evidence for the pathway: by sequence model
